MNXR161452: Phospholipid: diacylglycerol acyltransferase (16:1(9Z)/14:0/16:0)

Reaction: 1,2-Diacyl-sn-glycerol(16:1(9Z)/14:0) (MNXM1091519) + Phosphatidylcholine(14:0/16:0) (MNXM1093703) = 1-14:0-2-lysophosphatidylcholine (MNXM1091648) + Triacylglycerol (16:1(9Z)/14:0/16:0) (MNXM1094186)
Not balanced or not checked.
Compounds:
- 1,2-Diacyl-sn-glycerol(16:1(9Z)/14:0) (MNXM1091519; biggM:12dgr1619Z140)
- Phosphatidylcholine(14:0/16:0) (MNXM1093703; biggM:pc140160)
- 1-14:0-2-lysophosphatidylcholine (MNXM1091648; biggM:1agpc140)
- Triacylglycerol (16:1(9Z)/14:0/16:0) (MNXM1094186; biggM:tag1619Z140160)

The same reaction in each source database:
- BiGG PLDAGAT_HDE_MYRS_PALM_PC_1_c (Phospholipid: diacylglycerol acyltransferase (16:1(9Z)/14:0/16:0)): 1-14:0-2-lysophosphatidylcholine + Triacylglycerol (16:1(9Z)/14:0/16:0) = 1,2-Diacyl-sn-glycerol(16:1(9Z)/14:0) + Phosphatidylcholine(14:0/16:0)
